# Acetaminophen Action Pathway (SMP0000710, PW000687)

Organism: Homo sapiens
Category: Metabolite Pathway / Drug Action

## Description
Acetaminophen (also named paracetamol or APAP) is not a Nonsteroidal anti-inflammatory drugs (NSAIDs). However, it still can be used to treat pain and fever. Acetaminophen can block prostaglandin synthesis by the action of inhibition of prostaglandin G/H synthase 1 and 2. Prostaglandin G/H synthase 1 and 2 catalyze the arachidonic acid to prostaglandin G2, and also catalyze prostaglandin G2 to prostaglandin H2 in the metabolism pathway. Decreased prostaglandin synthesis in many animal model's cell is caused by presence of acetaminophen.

## Reactions
1. PC(14:0/20:4(5Z,8Z,11Z,14Z)) + Water <=> LysoPC(14:0/0:0) + Arachidonic acid; catalyst: Cytosolic phospholipase A2 beta (PLA2G4B); EC 3.1.1.4; in Cytoplasm
2. Arachidonic acid + Oxygen + NADPH => Water + NADP + 20-Hydroxyeicosatetraenoic acid; catalyst: Leukotriene-B(4) omega-hydroxylase 2 (CYP4F3); in Endoplasmic Reticulum
3. Oxygen + Arachidonic acid => 12(S)-HPETE; catalyst: Arachidonate 12-lipoxygenase, 12S-type (ALOX12); in Cytoplasm
4. 12(S)-HPETE => 12(S)-HETE; spontaneous; in Endoplasmic Reticulum
5. 12(S)-HPETE => 12-KETE; spontaneous; in Endoplasmic Reticulum
6. Oxygen + Arachidonic acid => 15(S)-HPETE; catalyst: Arachidonate 15-lipoxygenase (ALOX15); in Cytoplasm
7. 15(S)-HPETE => 5,6-Epoxytetraene; spontaneous; in Endoplasmic Reticulum
8. 5,6-Epoxytetraene => Leukotriene A4; spontaneous; in Endoplasmic Reticulum
9. Water + Leukotriene A4 => Leukotriene B4; catalyst: Leukotriene A-4 hydrolase (LTA4H); EC 3.3.2.6; in Cytoplasm
10. Oxygen + NADPH + Leukotriene B4 => Water + 20-Hydroxy-leukotriene B4 + NADP; catalyst: Leukotriene-B(4) omega-hydroxylase 1 (CYP4F2); in Endoplasmic Reticulum Membrane
11. 20-Hydroxy-leukotriene B4 => 20-Carboxy-leukotriene B4; spontaneous; in Endoplasmic Reticulum
12. Leukotriene B4 => 12-Keto-leukotriene B4; spontaneous; in Endoplasmic Reticulum Membrane
13. Leukotriene A4 + Glutathione => Leukotriene C4; catalyst: Leukotriene C4 synthase (LTC4S); EC 4.4.1.20; in Endoplasmic Reticulum Membrane
14. Water + Leukotriene C4 => Leukotriene D4 + L-Glutamic acid; catalyst: Gamma-glutamyltranspeptidase 1 (GGT1); in Cytoplasm
15. 15(S)-HPETE + 2 Glutathione => Water + Oxidized glutathione + 15(S)-HETE; catalyst: Glutathione peroxidase 1 (GPX1); EC 1.11.1.9; in Cytoplasm
16. 15(S)-HPETE + Oxygen => Water + 15H-11,12-EETA; catalyst: Cytochrome P450 2C8 (CYP2C8); EC 1.14.14.1; in Endoplasmic Reticulum Membrane
17. Oxygen + 15H-11,12-EETA => Water + 11,12,15-THETA; catalyst: Cytochrome P450 2C8 (CYP2C8); EC 1.14.14.1; in Endoplasmic Reticulum Membrane
18. 15(S)-HPETE + Oxygen => Water + 11H-14,15-EETA; catalyst: Cytochrome P450 2C8 (CYP2C8); EC 1.14.14.1; in Endoplasmic Reticulum Membrane
19. Oxygen + 11H-14,15-EETA => Water + 11,14,15-THETA; catalyst: Cytochrome P450 2C8 (CYP2C8); EC 1.14.14.1; in Endoplasmic Reticulum Membrane
20. Oxygen + Arachidonic acid => 8(S)-HPETE; catalyst: Arachidonate 15-lipoxygenase B (ALOX15B); in Cytoplasm
21. 8(S)-HPETE => 8-HETE; spontaneous; in Endoplasmic Reticulum
22. Arachidonic acid + Oxygen => Water + 20-Hydroxyeicosatetraenoic acid; catalyst: Cytochrome P450 4F8 (CYP4F8) in Endoplasmic Reticulum, Cytochrome P450 2U1 (CYP2U1), Cytochrome P450 4A11 (CYP4A11); EC 1.14.15.3; in Endoplasmic Reticulum Membrane
23. Arachidonic acid => 8-Isoprostane; spontaneous; in Endoplasmic Reticulum
24. 8-Isoprostane => 2,3-Dinor-8iso prostaglandin F1α; spontaneous; in Endoplasmic Reticulum
25. 8-Isoprostane => 2,3-Dinor-8iso prostaglandin F2α; spontaneous; in Endoplasmic Reticulum
26. Oxygen + Arachidonic acid => Water + 5,6-Epoxy-8,11,14-eicosatrienoic acid; catalyst: Cytochrome P450 2B6 (CYP2B6); EC 1.14.13.-; in Endoplasmic Reticulum Membrane
27. Water + 5,6-Epoxy-8,11,14-eicosatrienoic acid => 5,6-DHET; catalyst: Epoxide hydratase 2 (EPHX2); in Cytoplasm
28. Oxygen + Arachidonic acid => Water + 8,9-Epoxyeicosatrienoic acid; catalyst: Cytochrome P450 2B6 (CYP2B6); EC 1.14.13.-; in Endoplasmic Reticulum Membrane
29. Water + 8,9-Epoxyeicosatrienoic acid => 8,9-DiHETrE; catalyst: Epoxide hydratase 2 (EPHX2); in Cytoplasm
30. Oxygen + Arachidonic acid => Water + 5-HPETE; catalyst: Arachidonate 5-lipoxygenase (ALOX5); EC 1.13.11.34; in Cytoplasm
31. 5-HPETE + 2 Glutathione => 5-HETE + Water + Oxidized glutathione; catalyst: Glutathione peroxidase 1 (GPX1); EC 1.11.1.9; in Cytoplasm
32. 5-HETE => 5-KETE; spontaneous; in Endoplasmic Reticulum
33. Oxygen + 5-HPETE => Water + Leukotriene A4; catalyst: Arachidonate 5-lipoxygenase (ALOX5); EC 1.13.11.34; in Cytoplasm
34. Oxygen + Arachidonic acid => 19(S)-HETE + Water; catalyst: Cytochrome P450 2U1 (CYP2U1), Cytochrome P450 2J2 (CYP2J2), Cytochrome P450 2E1 (CYP2E1); in Endoplasmic Reticulum Membrane
35. Oxygen + Arachidonic acid => 12(R)-HPETE; catalyst: Arachidonate 12-lipoxygenase, 12R-type (ALOX12B); EC 1.13.11.-; in Endoplasmic Reticulum Membrane
36. 12(R)-HPETE => 12(R)-HETE; spontaneous; in Endoplasmic Reticulum
37. Oxygen + Arachidonic acid => Water + 11,12-Epoxyeicosatrienoic acid; catalyst: Cytochrome P450 2B6 (CYP2B6); EC 1.14.13.-; in Endoplasmic Reticulum Membrane
38. 11,12-Epoxyeicosatrienoic acid + Water => 11,12-DiHETrE; catalyst: Epoxide hydratase 2 (EPHX2); in Cytoplasm
39. Oxygen + Arachidonic acid => Water + 16(R)-HETE; catalyst: Cytochrome P450 2C8 (CYP2C8); EC 1.14.14.1; in Endoplasmic Reticulum Membrane
40. Oxygen + Arachidonic acid => Water + 14,15-Epoxy-5,8,11-eicosatrienoic acid; catalyst: Cytochrome P450 2B6 (CYP2B6); EC 1.14.13.-; in Endoplasmic Reticulum Membrane
41. 14,15-Epoxy-5,8,11-eicosatrienoic acid + Water => 14,15-DiHETrE; catalyst: Epoxide hydratase 2 (EPHX2); in Cytoplasm
42. 2 Oxygen + Arachidonic acid => Prostaglandin G2; catalyst: Prostaglandin G/H synthase 2 (PTGS2), Prostaglandin G/H synthase 1 (PTGS1); EC 1.14.99.1; in Endoplasmic Reticulum Membrane
43. Prostaglandin G2 => Water + Prostaglandin H2; catalyst: Prostaglandin G/H synthase 2 (PTGS2), Prostaglandin G/H synthase 1 (PTGS1); EC 1.14.99.1; in Endoplasmic Reticulum Membrane
44. Prostaglandin H2 => Thromboxane A2; catalyst: Thromboxane-A synthase (TBXAS1); EC 5.3.99.5; in Endoplasmic Reticulum Membrane
45. Thromboxane A2 => Thromboxane B2; spontaneous; in Endoplasmic Reticulum
46. Thromboxane B2 => 11-Dehydro-thromboxane B2; spontaneous; in Endoplasmic Reticulum
47. Prostaglandin H2 => Prostaglandin I2; catalyst: Prostacyclin synthase (PTGIS); EC 5.3.99.4; in Endoplasmic Reticulum Membrane
48. Prostaglandin I2 => 6-Keto-prostaglandin F1a; spontaneous; in Endoplasmic Reticulum
49. 6-Keto-prostaglandin F1a => 6-Ketoprostaglandin E1; spontaneous; in Endoplasmic Reticulum
50. Prostaglandin H2 => Prostaglandin E2; catalyst: Prostaglandin E synthase (PTGES); EC 5.3.99.3; in Endoplasmic Reticulum Membrane
51. Prostaglandin E2 + NADPH => Prostaglandin F2a + NADP; catalyst: Carbonyl reductase [NADPH] 1 (CBR1); in Cytoplasm
52. Prostaglandin E2 => Prostaglandin A2; spontaneous; in Endoplasmic Reticulum
53. Prostaglandin A2 => Prostaglandin-c2; spontaneous; in Endoplasmic Reticulum
54. Prostaglandin-c2 => Prostaglandin B2; spontaneous; in Endoplasmic Reticulum
55. Prostaglandin H2 => Prostaglandin D2; catalyst: Prostaglandin-H2 D-isomerase (PTGDS); EC 5.3.99.2; in Cytoplasm
56. Prostaglandin D2 => Prostaglandin J2; spontaneous; in Endoplasmic Reticulum
57. Prostaglandin J2 => δ-12-Prostaglandin J2; spontaneous; in Endoplasmic Reticulum
58. δ-12-Prostaglandin J2 => 15-Deoxy-d-12,14-PGJ2; spontaneous; in Endoplasmic Reticulum
59. Prostaglandin D2 + NADPH => 11-Epi-PGF2a + NADP; catalyst: Aldo-keto reductase family 1 member C3 (AKR1C3); in Cytoplasm
60. Prostaglandin H2 => Prostaglandin F2a; catalyst: Prostamide/prostaglandin F synthase (PRXL2B); EC 1.11.1.20; in Cytoplasm

## Regulation
Inhibition (-): Acetaminophen [Cytosol]; Prostaglandin G/H synthase 1 (PTGS1) [Endoplasmic Reticulum]; Acetaminophen inhibition of Prostaglandin G/H synthase 1
Inhibition (-): Acetaminophen [Cytosol]; Prostaglandin G/H synthase 2 (PTGS2) [Endoplasmic Reticulum]; Acetaminophen inhibition of Prostaglandin G/H synthase 2

## Linked pathways
Acetaminophen inhibition of Prostaglandin G/H synthase 2; Acetaminophen inhibition of Prostaglandin G/H synthase 1

## Proteins
Cytochrome P450 4A11 (CYP4A11, Q02928); Aldo-keto reductase family 1 member C3 (AKR1C3, P42330); Leukotriene C4 synthase (LTC4S, Q16873); Glutathione peroxidase 1 (GPX1, P07203); Cytochrome P450 2U1 (CYP2U1, Q7Z449); Cytochrome P450 2E1 (CYP2E1, P05181); Cytochrome P450 2B6 (CYP2B6, P20813); Cytochrome P450 4F8 (CYP4F8, P98187); Cytochrome P450 2J2 (CYP2J2, P51589); Cytochrome P450 2C8 (CYP2C8, P10632); Prostaglandin-H2 D-isomerase (PTGDS, P41222); Thromboxane-A synthase (TBXAS1, P24557); Prostaglandin E synthase (PTGES, O14684); Carbonyl reductase [NADPH] 1 (CBR1, P16152); Cytosolic phospholipase A2 beta (PLA2G4B, P0C869); Prostacyclin synthase (PTGIS, Q16647); Bifunctional epoxide hydrolase 2 (EPHX2, P34913); Gamma-glutamyltranspeptidase 1 (GGT1, P19440); Leukotriene-B(4) omega-hydroxylase 2 (CYP4F3, Q08477); Leukotriene-B(4) omega-hydroxylase 1 (CYP4F2, P78329); Leukotriene A-4 hydrolase (LTA4H, P09960); Prostamide/prostaglandin F synthase (PRXL2B, Q8TBF2); Arachidonate 15-lipoxygenase (ALOX15, P16050); Arachidonate 12-lipoxygenase, 12S-type (ALOX12, P18054); Arachidonate 15-lipoxygenase B (ALOX15B, O15296); Prostaglandin G/H synthase 1 (PTGS1, P23219); Prostaglandin G/H synthase 2 (PTGS2, P35354); Arachidonate 5-lipoxygenase (ALOX5, P09917); Arachidonate 12-lipoxygenase, 12R-type (ALOX12B, O75342)

## Metabolites
11,12,15-THETA; 11,12-DiHETrE; 11,12-Epoxyeicosatrienoic acid; 11,14,15-THETA; 11-Dehydro-thromboxane B2; 11-Epi-PGF2a; 11H-14,15-EETA; 12(R)-HETE; 12(R)-HPETE; 12(S)-HETE; 12(S)-HPETE; 12-KETE; 12-Keto-leukotriene B4; 14,15-DiHETrE; 14,15-Epoxy-5,8,11-eicosatrienoic acid; 15(S)-HETE; 15(S)-HPETE; 15-Deoxy-d-12,14-PGJ2; 15H-11,12-EETA; 16(R)-HETE; 19(S)-HETE; 2,3-Dinor-8iso prostaglandin F1α; 2,3-Dinor-8iso prostaglandin F2α; 20-Carboxy-leukotriene B4; 20-Hydroxy-leukotriene B4; 20-Hydroxyeicosatetraenoic acid; 5,6-DHET; 5,6-Epoxy-8,11,14-eicosatrienoic acid; 5,6-Epoxytetraene; 5-HETE; 5-HPETE; 5-KETE; 6-Keto-prostaglandin F1a; 6-Ketoprostaglandin E1; 8(S)-HPETE; 8,9-DiHETrE; 8,9-Epoxyeicosatrienoic acid; 8-HETE; 8-Isoprostane; Acetaminophen; Arachidonic acid; Glutathione; L-Glutamic acid; Leukotriene A4; Leukotriene B4; Leukotriene C4; Leukotriene D4; LysoPC(14:0/0:0); NADP; NADPH; Oxidized glutathione; Oxygen; PC(14:0/20:4(5Z,8Z,11Z,14Z)); Prostaglandin A2; Prostaglandin B2; Prostaglandin D2; Prostaglandin E2; Prostaglandin F2a; Prostaglandin G2; Prostaglandin H2; Prostaglandin I2; Prostaglandin J2; Prostaglandin-c2; Thromboxane A2; Thromboxane B2; Water; δ-12-Prostaglandin J2

## References
PMID 10422949, PMID 8893104, PMID 2512924, PMID 1907252, PMID 1734857, PMID 8181472, PMID 8473346, PMID 1380156, PMID 10492403, PMID 10860554, PMID 10833273, PMID 3654641, PMID 2821541, PMID 7628486, PMID 8052639, PMID 7937884, PMID 8626689, PMID 2904146, PMID 2907498, PMID 2563599, PMID 10220143, PMID 12496980, PMID 3658677, PMID 8185632